Possible Homo sapiens genes, matched automatically to the figure's text: YAP1, TEAD4, VGLL1, TEAD3, TEAD1, TEAD2, VGLL3

Caption: Human placental chorionic villus showing the different trophoblast subtypes: vCTB, STB, and EVTs in the maternal decidua, the latter arising from differentiation of vCTB through the cell column. Each placental trophoblast subcompartment expresses different combinations of the TEAD family members and their transcriptional cofactors, YAP1, TAZ, and VGLL family members. This particular spatial expression pattern suggests a dynamic exchange of binding partners that likely influences both cell fate and function.
Paper: Role of Hippo signaling pathway in early placental development. Francesca Soncin, et al. Proc Natl Acad Sci U S A. 2020 Aug 25;117(34):20354-20356. PMC7456147, F1
Pathway figure: Human placental chorionic villus showing the different trophoblast subtypes: vCTB, STB, and EVTs in the maternal decidua, the latter arising from differentiation of vCTB through the cell column
